An enzyme

Reaction:
  N-acetyl-alpha-D-glucosamine 1-phosphate = N-acetyl-D-glucosamine 6-phosphate

Reactions in KEGG:
  N-Acetyl-D-glucosamine 6-phosphate <=> N-Acetyl-alpha-D-glucosamine 1-phosphate (R08193)

Substrates:
  N-acetyl-alpha-D-glucosamine 1-phosphate

Products:
  N-acetyl-D-glucosamine 6-phosphate

Pathways:
  Amino sugar and nucleotide sugar metabolism (map00520)
  Metabolic pathways (map01100)

The enzyme described above: phosphoacetylglucosamine mutase
EC 5.4.2.3
Class: Isomerases > Intramolecular transferases > Phosphotransferases (phosphomutases)
Systematic name: N-acetyl-alpha-D-glucosamine 1,6-phosphomutase
Also called: acetylglucosamine phosphomutase; acetylglucosamine phosphomutase; acetylaminodeoxyglucose phosphomutase; phospho-N-acetylglucosamine mutase; N-acetyl-D-glucosamine 1,6-phosphomutase

Comment:
  The enzyme is activated by N-acetyl-alpha-D-glucosamine 1,6-bisphosphate.

Orthologs:
  phosphoacetylglucosamine mutase (PGM3, K01836): human PGM3; budding yeast PCM1; Arabidopsis DRT101

History:
  EC 5.4.2.3 created 1961 as EC 2.7.5.2, transferred 1984 to EC 5.4.2.3

References:
  Carlson DM. Phosphoacetylglucosamine mutase from pig submaxillary gland. Methods Enzymol 8:179-182 (1966)
  LELOIR LF and CARDINI CE. Enzymes acting on glucosamine phosphate. Biochim Biophys Acta 20:33-42 (1956) PMID:13315346
  Ray WJ Jr and Peck EJ Jr. Phosphomutases. In: Boyer PD (ed). The Enzymes. 3rd ed. Vol. 6. 1972. p. 407-477.
  Reissig JL and Leloir LF. Phosphoacetylglucosamine mutase from Neurospora. Methods Enzymol 8:175-178 (1966)
